MNXR161114: Phospholipid: diacylglycerol acyltransferase (20:5(5Z,8Z,11Z,14Z,17Z)/20:5(5Z,8Z,11Z,14Z,17Z)/22:6(4Z,7Z,10Z,13Z,16Z,19Z))

Reaction: 1,2-Diacyl-sn-glycerol(20:5(5Z,8Z,11Z,14Z,17Z)/20:5(5Z,8Z,11Z,14Z,17Z)) (MNXM1091561) + Phosphatidylethanolamine(18:2(9Z,12Z)/22:6(4Z,7Z,10Z,13Z,16Z,19Z)) (MNXM1093897) = 1-18:2(9Z,12Z)-2-lysophosphatidylethanolamine (MNXM1091656) + Triacylglycerol (20:5(5Z,8Z,11Z,14Z,17Z)/20:5(5Z,8Z,11Z,14Z,17Z)/22:6(4Z,7Z,10Z,13Z,16Z,19Z)) (MNXM1094233)
Not balanced or not checked.
Compounds:
- 1,2-Diacyl-sn-glycerol(20:5(5Z,8Z,11Z,14Z,17Z)/20:5(5Z,8Z,11Z,14Z,17Z)) (MNXM1091561; biggM:12dgr205n3)
- Phosphatidylethanolamine(18:2(9Z,12Z)/22:6(4Z,7Z,10Z,13Z,16Z,19Z)) (MNXM1093897; biggM:pe182n6226n3)
- 1-18:2(9Z,12Z)-2-lysophosphatidylethanolamine (MNXM1091656; biggM:1agpe182)
- Triacylglycerol (20:5(5Z,8Z,11Z,14Z,17Z)/20:5(5Z,8Z,11Z,14Z,17Z)/22:6(4Z,7Z,10Z,13Z,16Z,19Z)) (MNXM1094233; biggM:tag205n3205n3226n3)

The same reaction in each source database:
- BiGG PLDAGAT_EPA_EPA_DHA_PE_16_c (Phospholipid: diacylglycerol acyltransferase (20:5(5Z,8Z,11Z,14Z,17Z)/20:5(5Z,8Z,11Z,14Z,17Z)/22:6(4Z,7Z,10Z,13Z,16Z,19Z))): 1-18:2(9Z,12Z)-2-lysophosphatidylethanolamine + Triacylglycerol (20:5(5Z,8Z,11Z,14Z,17Z)/20:5(5Z,8Z,11Z,14Z,17Z)/22:6(4Z,7Z,10Z,13Z,16Z,19Z)) = 1,2-Diacyl-sn-glycerol(20:5(5Z,8Z,11Z,14Z,17Z)/20:5(5Z,8Z,11Z,14Z,17Z)) + Phosphatidylethanolamine(18:2(9Z,12Z)/22:6(4Z,7Z,10Z,13Z,16Z,19Z))
